Text mining of the figure suggests these Homo sapiens genes: LRP6, LRP5, RNF43, LGR4, LGR5, LGR6, CTNNB1, APC

Caption: Overview of canonical WNT signaling. (A) OFF State. The absence of WNT ligands and the presence of antagonists such as DKK family members are associated with the inactive state of the pathway. The β-catenin destruction complex, formed by the scaffolding proteins AXIN and APC, and the kinases CK1α and GSK3, promotes the β-catenin phosphorylation, triggering its ubiquitination by the E3 ubiquitin ligase β-TrCP and its proteosomal degradation. (B) ON State. R-spondin (RSPO) and WNT ligands activate the pathway. RSPO binds both the ring finger proteins RNF43/ZNRF3 and the LGR receptor to form a ternary complex which is rapidly endocytosed. WNT glycoproteins are then able to bind Frizzled and LRP5/6 coreceptors, forming the WNT–FZD–LRP5/6 trimeric complex which recruits the scaffold protein Dishevelled (DVL) which itself polymerizes to bind AXIN. This promotes the formation of LRP6 signalosomes in which LRP6 is phosphorylated by CK1 and GSK3 kinases, releasing β-catenin, which accumulates and translocates into the nucleus to form an active transcription complex with TCF/LEF proteins.
Paper: A Role for the WNT Co-Receptor LRP6 in Pathogenesis and Therapy of Epithelial Cancers. Jennifer Raisch, et al. Cancers (Basel). 2019 Aug;11(8):1162. PMC6721565, F1
Pathway figure: Canonical WNT signaling
